MRAP (Homo sapiens): relations recorded in Comparative Toxicogenomics Database
This database curates links between chemicals and genes. Its gene-to-gene pairs are inferred by rule, often only because both genes are linked to the same chemical, so the cited papers may not show a direct effect.

MRAP has its expression controlled by INS [PMID 28628672].
MRAP is affected by 3-isobutyl-1-methyl-7H-xanthine [PMID 28628672]; 4,4'-sulfonyldiphenol [PMID 27685785, 31601247]; 8-Br-cAMP [PMID 22079614]; Arsenic [PMID 25304211]; CGP 52608 [PMID 28238834]; Resveratrol [PMID 23557933]; aflatoxin B1 [PMID 21641981, 27153756]; benzo[a]pyrene [PMID 27901495]; bisphenol A [PMID 27685785]; dexamethasone [PMID 25047013, 28628672]; indometacin [PMID 28628672]; nickel atom [PMID 24768652, 25583101]; paracetamol [PMID 26690555]; valproic acid [PMID 29154799].
MRAP is in a complex with RORA.